Glutathione Disulfide
Mesocricetus auratus, Comparative Toxicogenomics Database, MeSH D019803

Effects on cell and tissue processes:
- [9,10-Dimethyl-1,2-benzanthracene affects glutathione metabolic process] which results in decreased abundance of Glutathione Disulfide, in Cheek, Mouth Mucosa (PMID 21801490)
- geraniol inhibits the reaction [[9,10-Dimethyl-1,2-benzanthracene affects glutathione metabolic process] which results in decreased abundance of Glutathione Disulfide], in Cheek, Mouth Mucosa (PMID 21801490)
